MNXR171101: reaction in the MetaNetX namespace

Reaction: a medium-chain primary fatty alcohol (MNXM1089527) + NADP(+) (MNXM5) = a medium-chain fatty aldehyde (MNXM1089529) + NADPH (MNXM738702)
Not balanced or not checked.
Compounds:
- a medium-chain primary fatty alcohol (MNXM1089527; chebi:142605), CH3O*, charge 0, SMILES [*]CO
- NADP(+) (MNXM5; chebi:58349), C21H25N7O17P3, charge -3, SMILES NC(=O)C1=CC=C[N+]([C@@H]2O[C@H](COP(=O)([O-])OP(=O)([O-])OC[C@H]3O[C@@H](N4C=NC5=C4N=CN=C5N)[C@H](OP(=O)([O-])[O-])[C@@H]3O)[C@@H](O)[C@H]2O)=C1
- a medium-chain fatty aldehyde (MNXM1089529; chebi:142621), CHO*, charge 0, SMILES [*]C=O
- NADPH (MNXM738702; chebi:57783), C21H26N7O17P3, charge -4, SMILES NC(=O)C1=CN([C@@H]2O[C@H](COP(=O)([O-])OP(=O)([O-])OC[C@H]3O[C@@H](N4C=NC5=C4N=CN=C5N)[C@H](OP(=O)([O-])[O-])[C@@H]3O)[C@@H](O)[C@H]2O)C=CC1

The same reaction in each source database:
- Rhea 58364: a medium-chain primary fatty alcohol + NADP(+) = a medium-chain fatty aldehyde + NADPH + H(+)
